Organism: Escherichia coli K-12 MG1655
EC: 3.1.11.6
General function: DNA catabolic process
Specific function: Bidirectionally degrades single-stranded DNA into large acid-insoluble oligonucleotides, which are then degraded further into small acid-soluble oligonucleotides. It can also degrade 3' or 5' ss regions extending from the termini of duplex DNA molecules and displaced ss regions.

Gene Ontology
Function: cytoplasm; DNA catabolic process; exodeoxyribonuclease VII activity; exodeoxyribonuclease VII complex

Protein: Exodeoxyribonuclease 7 small subunit (xseB, b0422, UniProt P0A8G9)